2-Polyprenyl-6-methoxyphenol (cpd17677) in ModelSEED biochemistry

formula C17H24O2, charge 0

KEGG C17552

Formed in:
- S-Adenosyl-L-methionine + 3-Polyprenylcatechol <=> S-Adenosyl-homocysteine + H+ + 2-Polyprenyl-6-methoxyphenol (rxn14029, EC 2.1.1.-, 2.1.1.222)
- H+ + 3-Polyprenyl-4-hydroxy-5-methoxybenzoate <=> CO2 + 2-Polyprenyl-6-methoxyphenol (rxn14114, EC 4.1.1.-)
- 2-Polyprenyl-6-methoxyphenol [inside] <=> 2-Polyprenyl-6-methoxyphenol [outside] (rxn32392)
Consumed in:
- O2 + 2-Polyprenyl-6-methoxyphenol <=> H2O + 2-Polyprenyl-6-methoxy-1,4-benzoquinone (rxn15782, EC 1.14.13.-)